Elongator holoenzyme complex
Organism: Drosophila melanogaster
Complex Portal accession: CPX-10346

N-acetyltransferase which acts to form modified wobble uridines in tRNA, such as 5-methoxycarbonylmethyl-uridine (mcm5U), 5-methoxycarbonylmethyl-2-thio-uridine (mcm5s2U), and 5-carbamoylmethyl-uridine (ncm5U). These sites influence the recognition rate and affinity between incoming tRNAs and codons in the A site of the translating ribosome, stablizing transient pausing events thus supporting proper domain folding of the nascent polypeptide chains during the elongation phase of the ribosome‐mediated translation process.

Gene Ontology: N-acetyltransferase activity (GO:0008080); regulation of translation (GO:0006417); tRNA wobble uridine modification (GO:0002098); tRNA binding (GO:0000049); elongator holoenzyme complex (GO:0033588)

Components:
- Elp5 (Elongator complex protein 5, UniProt Q24050)
- Elp2 (Elongator complex protein 2, UniProt Q7K4B3)
- Elp6 (Elongator complex protein 6, UniProt Q9VFW4)
- Elp1 (Elongator complex protein 1, UniProt Q9VGK7)
- Elp4 (Elongator complex protein 4, UniProt Q9VMQ7)
- Elp3 (Elongator complex protein 3, UniProt Q9VQZ6)

EC: 2.3.1.311
Rhea reactions: RHEA:61020
Evidence: biological system reconstruction evidence based on inference from background scientific knowledge used in manual assertion (ECO:0005547)
References: PMID 36302967